menB
Type: protein
Organism: Bacillus subtilis subsp. subtilis str. 168
Identifier: P23966
Protein name: 1,4-dihydroxy-2-naphthoyl-CoA synthase

Curated causal relations that act on it:
Ub:E2 (complex: E2 conjugating enzyme, Ubiquitin) up-regulates the activity of menB (1,4-dihydroxy-2-naphthoyl-CoA synthase, Bacillus subtilis subsp. subtilis str. 168) by ubiquitination.
  Evidence (PMID 34199813; Homo sapiens): The ubiquitination process is mediated sequentially by three classes of enzymes consisting of a Ub-activating enzyme E1, a Ub-conjugating enzyme E2, and a Ub ligase E3. Ub is first activated by E1 in an adenosine 5′-triphosphate (ATP)-dependent manner t